Organism: Homo sapiens
EC: 5.6.2.5
Specific function: Probable RNA helicase. Required for RNA-mediated gene silencing by the RNA-induced silencing complex (RISC). Required for both miRNA-mediated translational repression and miRNA-mediated cleavage of complementary mRNAs by RISC. Also required for RNA-directed transcription and replication of the human hepatitis delta virus (HDV). Interacts with small capped HDV RNAs derived from genomic hairpin structures that mark the initiation sites of RNA-dependent HDV RNA transcription.

## Associated metabolites
Adenosine triphosphate; Water; ADP; Phosphate

## Gene Ontology
Biological process: mRNA cleavage involved in gene silencing by miRNA; Notch signaling pathway; transcription, DNA-dependent; regulation of transcription, DNA-dependent
Cellular component: cytosol; cytoplasmic mRNA processing body
Molecular function: RNA binding; ATP binding; helicase activity

Protein: Putative helicase MOV-10 (gene MOV10, UniProt Q9HCE1, HMDBP11832, locus 1p13.2); also called Moloney leukemia virus 10 protein